MNXR201667: reaction in the MetaNetX namespace

Reaction: (E)-sinapyl alcohol (MNXM1368947) + O2 (MNXM735438) = (E)-sinapaldehyde (MNXM2283) + H2O2 (MNXM732620)
Mass and charge balanced.
Compounds:
- (E)-sinapyl alcohol (MNXM1368947; chebi:64557), C11H14O4, charge 0, SMILES COC1=CC(/C=C/CO)=CC(OC)=C1O
- O2 (MNXM735438; chebi:15379), O2, charge 0, SMILES O=O
- (E)-sinapaldehyde (MNXM2283; chebi:27949), C11H12O4, charge 0, SMILES COC1=CC(/C=C/C=O)=CC(OC)=C1O
- H2O2 (MNXM732620; chebi:16240), H2O2, charge 0, SMILES [H]OO[H]

The same reaction in each source database:
- Rhea 72031: (E)-sinapyl alcohol + O2 = (E)-sinapaldehyde + H2O2
